Pathway: oxidative phosphorylation
Organism: Drosophila mauritiana (Fruit fly)

Class: Energy metabolism

Member: Cytochrome c oxidase subunit 1, gene mt:CoI, UniProt Q34345, EC 7.1.1.9
  4 Fe(II)-[cytochrome c] + O2 + 8 H(+)(in) => 4 Fe(III)-[cytochrome c] + 2 H2O + 4 H(+)(out) [RHEA:11436]
  Cofactors: heme, Cu cation
  Location: Mitochondrion inner membrane; Multi-pass membrane protein
  Evidence for the pathway: by similarity
